An enzyme

Reaction
  Hydrolyses the polyester poly{oxycarbonyl[(R)-2-pentylethylene]} to oligomers

Reactions in KEGG
  Poly[(R)-3-hydroxyoctanoate]n + H2O <=> Poly[(R)-3-hydroxyoctanoate]n + Poly[(R)-3-hydroxyoctanoate]x (R05796)

This enzyme is poly(3-hydroxyoctanoate) depolymerase.
EC 3.1.1.76
Class: Hydrolases > Acting on ester bonds > Carboxylic-ester hydrolases
Systematic name: poly{oxycarbonyl[(R)-2-pentylethylene]} hydrolase
Also called: PHO depolymerase; poly(3HO) depolymerase; poly[(R)-hydroxyalkanoic acid] depolymerase; poly(HA) depolymerase; poly(HAMCL) depolymerase; poly[(R)-3-hydroxyoctanoate] hydrolase

Comment
  The main product after prolonged incubation is the dimer [3]. Besides hydrolysing polymers of 3-hydroxyoctanoic acid, the enzyme also hydrolyses other polymers derived from medium-chain-length (C6-C12) hydroxyalkanoic acids and copolymers of mixtures of these. It also hydrolyses p-nitrophenyl esters of fatty acids. Polymers of short-chain-length hydroxyalkanoic acids such as poly[(R)-3-hydroxybutanoic acid] and poly[(R)-3-hydroxypentanoic acid] are not hydrolysed.

Orthologs
  poly(3-hydroxyoctanoate) depolymerase (phaZ, K22250)
  poly(3-hydroxyoctanoate) depolymerase (phaZ, K22249)

History
  EC 3.1.1.76 created 2001, modified 2005

References
  Jendrossek D. Microbial degradation of polyesters. Adv Biochem Eng Biotechnol 71:293-325 (2001) PMID:11217416
  Garcia B et al. Novel biodegradable aromatic plastics from a bacterial source. Genetic and biochemical studies on a route of the phenylacetyl-coa catabolon. J Biol Chem 274:29228-41 (1999) PMID:10506180
  Schirmer A et al. Degradation of poly(3-hydroxyoctanoic acid) [P(3HO)] by bacteria: purification and properties of a P(3HO) depolymerase from Pseudomonas fluorescens GK13. Appl Environ Microbiol 59:1220-7 (1993) PMID:8476295
